Reactions and enzymes of one metabolic pathway
- carotenoid 1,2-hydratase (EC 4.2.1.131): 1-hydroxy-1,2-dihydrolycopene = lycopene + H2O
   note: In |FRAME: TAX-28068| |CITS: [12745254]| and |FRAME: TAX-1058| |CITS: [21590288]| both |FRAME: CPD-11447| and |FRAME: CPD-13714| are formed, whereas |FRAME: TAX-1061| |CITS: [12745254]| only gives |FRAME: CPD-11447|. Also acts on |FRAME: NEUROSPORENE| giving |FRAME: CPD-11463| with both organism but only |FRAME: CPD-12626| with |FRAME: TAX-28068|.; natural substrates
   ids: KEGG R07519; MetaCyc RXN-10643; SABIO-RK 15627; BRENDA BR49811
-  (EC 1.3.99); 1-hydroxycarotenoid 3,4-desaturase (EC 1.3.99.27): 1'-hydroxy-gamma-carotene + acceptor = 1'-hydroxytorulene + reduced acceptor
   note: natural substrates, generic
   ids: MetaCyc RXN-16059; BRENDA BS413157
- lycopene beta-cyclase (EC 5.5.1.19) [Arabidopsis thaliana LCY1]: rhodopin = 1'-hydroxy-gamma-carotene
   note: natural substrates
   ids: MetaCyc RXN-10644
-  (EC 1.14.99): myxocoxanthin + dioxygen + reduced two electron carrier = plectaniaxanthin + oxidized electron carrier + H2O
   note: natural substrates, generic
   ids: MetaCyc RXN-10645
-  (EC 1.14.15): plectaniaxanthin + dioxygen + reduced ferredoxin [iron-sulfur] cluster + H+ = myxol + H2O + oxidized ferredoxin [iron-sulfur] cluster
   note: natural substrates, generic, protein
   ids: MetaCyc RXN-10646
-  (EC 2.4.1): GDP-beta-L-fucose + myxol = myxol-2' fucoside + GDP + H+
   note: natural substrates
   ids: MetaCyc RXN-10647
Gene names in square brackets are Swiss-Prot proteins with that EC number.

Pathway: myxol-2' fucoside biosynthesis (MetaCyc pathway; reactions matched in BKMS-react)